CENPA (Homo sapiens): relations recorded in Comparative Toxicogenomics Database
Pathway Commons computed the links between genes from records about chemicals. Many just mean that two genes share a chemical or a treatment in the cited papers.

CENPA has its expression controlled by INS [PMID 28628672]; NAT10 [PMID 35877022]; NOG [PMID 27188386].
CENPA has its state changed by AQP7 [PMID 11972053, 32406909]; AQP9 [PMID 11972053, 19341753, 32406909]; AS3MT [PMID 28537708, 32406909]; CTSL [PMID 23968587, 32406909]; GSTO1 [PMID 16930657, 32406909]; PNP [PMID 12928150, 19248796, 32406909]; SLCO1B1 [PMID 16479312, 32406909].
CENPA is affected by (-)-epigallocatechin 3-gallate [PMID 22079256]; 17beta-estradiol [PMID 16474171, 16514628, 19167446, 25210133, 31646340, 32145629]; 2,3,7,8-tetrachlorodibenzodioxine [PMID 21802500, 33387578, 34747641]; 2-methylcholine [PMID 21179406]; 2-palmitoylglycerol [PMID 37199045]; 3-isobutyl-1-methyl-7H-xanthine [PMID 28628672]; 4,4'-sulfonyldiphenol [PMID 28628672]; 5-azacytidine [PMID 18720364]; Dasatinib [PMID 20579391]; Enterolactone [PMID 19167446]; FR900359 [PMID 37730182]; Indeno[1,2,3-cd]pyrene [PMID 32251684]; N-Nitrosopyrrolidine [PMID 32234424]; N-methyl-N-nitrosourea [PMID 27233451]; O-methyleugenol [PMID 32234424]; Resveratrol [PMID 19167446]; Silver [PMID 26014281]; afimoxifene [PMID 16514628]; aflatoxin B1 [PMID 19770486, 20106945, 32234424]; all-trans-retinoic acid [PMID 33167477]; arsenite(3-) [PMID 18929588, 31646340, 32406909]; azathioprine [PMID 22623647]; benzo[a]pyrene [PMID 20064835, 21802500, 26001963, 26238291, 27901495]; benzo[a]pyrene diol epoxide I [PMID 19150397, 20018196, 20382639]; bis(2-chloroethyl) sulfide [PMID 25102026].
CENPA is affected by bisphenol A [PMID 16474171, 25181051, 29275510, 32145629, 33221593, 34947998]; butan-1-ol [PMID 29432896]; cadmium atom [PMID 24376830, 31646340]; calcitriol [PMID 21592394]; cisplatin [PMID 21858171, 25270620, 27392435, 27594783]; cobalt dichloride [PMID 19320972, 19376846]; copper(II) oxide [PMID 22077320]; copper(II) sulfate [PMID 19549813]; coumestrol [PMID 19167446]; cyclosporin A [PMID 25562108]; dexamethasone [PMID 28628672]; diallyl trisulfide [PMID 34995734]; dorsomorphin [PMID 27188386]; doxorubicin [PMID 15870702]; formaldehyde [PMID 23649840]; fulvestrant [PMID 16514628, 31646340]; genistein [PMID 16474171]; hydrogen peroxide [PMID 12414654]; hydroquinone [PMID 23416264]; indometacin [PMID 28628672]; isobutanol [PMID 29432896]; leflunomide [PMID 28988120]; lucanthone [PMID 21148553]; menadione [PMID 12414654]; methyl methanesulfonate [PMID 23649840].
CENPA is affected by niclosamide [PMID 28284560]; palbociclib [PMID 22869556]; paracetamol [PMID 22230336]; perfluorononanoic acid [PMID 32588087]; phenylmercury acetate [PMID 26272509, 27188386]; piroxicam [PMID 21858171]; polychlorobiphenyl [PMID 16474171]; potassium chromate [PMID 22079256]; progesterone [PMID 21795739, 23018184]; propanal [PMID 26079696]; quercetin [PMID 21632981]; raloxifene hydrochloride [PMID 16514628]; sodium arsenite [PMID 24570342, 29301061]; sunitinib [PMID 31533062]; tert-butyl hydroperoxide [PMID 12414654]; testosterone [PMID 21592394]; thalidomide [PMID 18720364]; thapsigargin [PMID 22378314]; troglitazone [PMID 19140230]; tunicamycin [PMID 22378314]; valproic acid [PMID 25979313]; zoledronic acid [PMID 24714768].
CENPA is in a complex with G3BP1.